Reaction: ditrans,octacis-undecaprenyl-diphosphate:KDO2-lipid-A phosphotransferase
KEGG reaction R11186

## Equation
di-trans,poly-cis-Undecaprenyl diphosphate + KDO2-lipid A <=> di-trans,poly-cis-Undecaprenyl phosphate + KDO2-lipid A 1-diphosphate

## Compounds
  di-trans,poly-cis-Undecaprenyl diphosphate (C04574, C55H92O7P2)
  KDO2-lipid A (C06026, C110H202N2O39P2)
  di-trans,poly-cis-Undecaprenyl phosphate (C17556, C55H91O4P)
  KDO2-lipid A 1-diphosphate (C21157, C110H203N2O42P3)

## Substrate-product pairs
  di-trans,poly-cis-Undecaprenyl diphosphate / di-trans,poly-cis-Undecaprenyl phosphate (RC00002)
  KDO2-lipid A / KDO2-lipid A 1-diphosphate (RC00002)

## Pathways
  Lipopolysaccharide biosynthesis (map00540)

## Enzymes
  Kdo2-lipid A phosphotransferase (EC 2.7.4.29)

## Orthologs
  Kdo2-lipid A phosphotransferase (lpxT, K19803): E. coli lpxT

## Cross-references
  RHEA: 45471
